Curated chemical-gene interactions, Comparative Toxicogenomics Database
Organism: Mus musculus

The compound results in increased phosphorylation of protein:
- Mapk1, Mapk3, Mapk8, Mapk9 (PMID 15772366)

The compound results in increased activity of protein:
- Casp3, Casp9 (PMID 14502240)

Interactions in context:
- the compound inhibits the reaction [Thapsigargin affects the localization of AGO3 mRNA] (PMID 29576526)
- the compound inhibits the reaction [Thapsigargin affects the localization of BRCA1 mRNA] (PMID 29576526)
- the compound inhibits the reaction [Thapsigargin affects the localization of CREB1 mRNA] (PMID 29576526)
- 4-amino-5-(4-methylphenyl)-7-(tert-butyl)pyrazolo(3,4-d)pyrimidine inhibits the reaction [the compound results in increased phosphorylation of MAPK1 protein] (PMID 15772366)
- 4-amino-5-(4-methylphenyl)-7-(tert-butyl)pyrazolo(3,4-d)pyrimidine inhibits the reaction [the compound results in increased phosphorylation of MAPK3 protein] (PMID 15772366)
- 4-amino-5-(4-methylphenyl)-7-(tert-butyl)pyrazolo(3,4-d)pyrimidine inhibits the reaction [the compound results in increased phosphorylation of MAPK8 protein] (PMID 15772366)
- 4-amino-5-(4-methylphenyl)-7-(tert-butyl)pyrazolo(3,4-d)pyrimidine inhibits the reaction [the compound results in increased phosphorylation of MAPK9 protein] (PMID 15772366)
- the compound inhibits the reaction [Thapsigargin affects the localization of RICTOR mRNA] (PMID 29576526)
- the compound affects the reaction [TARDBP protein binds to TIA1 protein] (PMID 19765185)
- the compound affects the reaction [TARDBP protein binds to TIAL1 protein] (PMID 19765185)
- the compound inhibits the reaction [Thapsigargin affects the localization of XIAP mRNA] (PMID 29576526)

Effects on cell and tissue processes:
- the compound results in increased apoptotic process, in Osteoclasts (PMID 14502240)
- the compound inhibits the reaction [1-Methyl-4-phenylpyridinium results in increased cell death], in Embryonic Structures, Mesencephalon, Neurons, Hybridomas (PMID 10486196)
- the compound inhibits the reaction [INS protein results in increased establishment of protein localization to plasma membrane], in 3T3-L1 Cells (PMID 30591588)
- the compound inhibits the reaction [[INS protein results in increased establishment of protein localization to plasma membrane] which affects the localization of SLC2A4 protein], in 3T3-L1 Cells (PMID 30591588)
- the compound inhibits the reaction [Vitamin A results in increased positive regulation of retinoic acid receptor signaling pathway], in Embryo, Mammalian, Fibroblasts, Cell Line (PMID 26820057)
- the compound results in decreased retinoic acid receptor signaling pathway, in Embryo, Mammalian, Mesoderm, Multipotent Stem Cells (PMID 31652400)
- the compound results in decreased smoothened signaling pathway, in 3T3 Cells (PMID 31652400)
- the compound inhibits the reaction [Thapsigargin affects stress granule assembly], in NIH 3T3 Cells (PMID 29576526)
- the compound inhibits the reaction [[Thapsigargin affects the localization of AGO3 mRNA] which affects stress granule assembly], in NIH 3T3 Cells (PMID 29576526)
- the compound inhibits the reaction [[Thapsigargin affects the localization of BRCA1 mRNA] which affects stress granule assembly], in NIH 3T3 Cells (PMID 29576526)
- the compound inhibits the reaction [[Thapsigargin affects the localization of CREB1 mRNA] which affects stress granule assembly], in NIH 3T3 Cells (PMID 29576526)
- the compound inhibits the reaction [[Thapsigargin affects the localization of RICTOR mRNA] which affects stress granule assembly], in NIH 3T3 Cells (PMID 29576526)
- the compound inhibits the reaction [[Thapsigargin affects the localization of XIAP mRNA] which affects stress granule assembly], in NIH 3T3 Cells (PMID 29576526)

Compound: Emetine (MeSH D004640)
